A compound

## Properties
- Formula: C32H39O19
- Exact mass: 727.2086
- Mol weight: 727.64

## Reactions
- Pelargonidin 3-O-beta-D-sambubioside + UDP-glucose <=> this compound + UDP (R10293, EC 2.4.1.295)

## Pathways
- Anthocyanin biosynthesis (map00942)

## Classification
- Lipids > PK  Polyketides > PK12 Flavonoids > PK1201 Anthocyanidins
- Dietary phytochemicals [br08012.html] > Flavonoids

Name of this compound: Pelargonidin 5-O-beta-D-glucoside 3-O-beta-D-sambubioside
KEGG compound C20492

## Cross-references
- PubChem: 172232241
- LIPIDMAPS: LMPK12010025
